Pathway figure: Molecular mechanism of the mammalian circadian clock
Paper: Circadian regulation of extracellular vesicle biogenesis, composition, and release. Jonathan D. Church, et al. NPJ Biol Timing Sleep. 2025;2(NA). PMC12912312, F1
Possible Homo sapiens genes, matched automatically to the figure's text: BMAL1, CLOCK, DBP, NR1D1, AN, PER2, PER3, CRY2, CRY1
Possible Mus musculus genes, matched automatically to the figure's text: Bmal1, Clock, Dbp, Nr1d1, Per2, Per3, Cry2, Cry1

Caption: The schematic illustrates the interplay among clock components that regulate circadian oscillations. CLOCK, or its paralogue NPAS2, heterodimerizes with BMAL1 and binds to regulatory E-boxes in PER1-3, CRY1-2, and other clock-controlled genes (CCGs), driving their expression. PER and CRY proteins accumulate in the cytoplasm, undergo post-translational modifications by CKIδ/ε, and are translocated to the nucleus. In the nucleus, the PER:CRY:CKIδ/ε complex inhibits the transcriptional activity of CLOCK:BMAL1, repressing PER and CRY expression (orange arrow circuit). In a secondary loop, CLOCK:BMAL1 activates the transcription of NR1D1 and NR1D2, whose protein products (REV-ERBs) bind to RORE elements, competing with RORα, β, and γ to regulate BMAL1 expression (dark blue arrow circuit). An additional regulatory loop involves CLOCK:BMAL1-driven expression of DBP, which binds to D-box elements in core clock components, modulating ROR and PER transcription. The phosphorylation of PER2 and its ubiquitin-mediated degradation are fine-tuned by additional kinases (e.g., CK2) and ubiquitin ligases, such as β-TRCP. The PERs’ binding partners, CRY proteins, are targeted by the cellular stress sensor kinase AMPK, and their degradation involves the E3-ubiquitin ligases FBXL3 and FBXL21. Lastly, several cellular pathways regulated by circadian clock components are listed in the green box. For simplicity, the following gene acronyms are used: CLOCK, NPAS2, BMAL1, PER1-3, CRY1-2, CKIδ/ε, NR1D1-2, REV-ERBs, RORE, RORα/β/γ, CK2, β-TRCP, AMPK, FBXL3, and FBXL21. Their full descriptions are provided in the main text. Additional abbreviations include: ub ubiquitin, (A)n poly(A) tail, P phosphorylation, and “?” refers to additional transcriptional regulators
